BglR3 regulon
Caulobacter sp. K31, RegPrecise 3

Biological process: Beta-glucosides utilization
Effector: Beta-glucoside; Glucose
Regulator family: LacI
Regulator locus tag: Caul_3555
Regulog: BglR3 - Caulobacterales
Regulator type: Transcription factor
Size: 2 genes in 2 operons
Method: comparative genomics reconstruction; positions are relative to the first gene's start codon

Regulated operons:
- bglT. Site: GCGCCGCCACGTCATAGATC at -249 (score 5.6). Genes: bglT (Caul_3554): Putative beta-glucoside permease, MFS superfamily.
- bglR3. Site: GATCTATGACGTGGCGGCGC at 14 (score 5.6). Genes: bglR3 (Caul_3555): Transcriptional regulator of beta-glucoside utilization, LacI family.
